# acetate CoA-transferase

Organism: Escherichia coli K-12

## Subunits
Acetate CoA-transferase subunit alpha (atoD, UniProt P76458), EC 2.8.3.8. Involved in CoA-transferase activity. Acyl-CoA + acetate = a fatty acid anion + acetyl-CoA.
Acetate CoA-transferase subunit beta (atoA, UniProt P76459), EC 2.8.3.8. Involved in CoA-transferase activity. Acyl-CoA + acetate = a fatty acid anion + acetyl-CoA.

## Reactions catalysed
Acetyl-CoA + 3-hydroxy-5-oxohexanoic => Acetic acid + 3-Hydroxy-5-oxohexanoyl-CoA
Acetoacetic acid + Acetyl-CoA => Acetic acid + Acetoacetyl-CoA